Curated chemical-gene interactions, Comparative Toxicogenomics Database (part 2 of 2)
Organism: Homo sapiens

- [the compound results in decreased 5'-nucleotidase activity] which results in decreased ribonucleotide catabolic process, in Erythrocytes (PMID 29665407)
- protocatechualdehyde inhibits the reaction [the compound results in decreased 5'-nucleotidase activity], in Erythrocytes (PMID 29665407)
- protocatechualdehyde inhibits the reaction [[the compound results in decreased 5'-nucleotidase activity] which results in decreased ribonucleotide catabolic process], in Erythrocytes (PMID 29665407)
- the compound results in increased AMP deaminase activity, in Erythrocytes (PMID 29665407)
- [the compound results in increased AMP deaminase activity] which results in increased AMP metabolic process, in Erythrocytes (PMID 29665407)
- protocatechualdehyde inhibits the reaction [the compound results in increased AMP deaminase activity], in Erythrocytes (PMID 29665407)
- protocatechualdehyde inhibits the reaction [[the compound results in increased AMP deaminase activity] which results in increased AMP metabolic process], in Erythrocytes (PMID 29665407)
- the compound affects ATP biosynthetic process, in HCT116 Cells (PMID 35435491)
- the compound metabolite affects ATP biosynthetic process, in HCT116 Cells (PMID 35435491)
- the compound results in increased canonical glycolysis, in A549 Cells (PMID 36473502)
- [the compound co-treated with Cadmium Chloride co-treated with nickel chloride co-treated with lead acetate co-treated with Zinc Sulfate co-treated with Copper Sulfate co-treated with manganese chloride] results in increased cell death, in Liver, Cell Line (PMID 26865462)
- [the compound co-treated with Copper Sulfate co-treated with manganese chloride co-treated with Zinc Sulfate] results in increased cell death, in Liver, Cell Line (PMID 26865462)
- [the compound co-treated with methylmercuric chloride co-treated with Cadmium Chloride co-treated with lead acetate co-treated with Zinc Sulfate co-treated with Copper Sulfate co-treated with manganese chloride] results in increased cell death, in Liver, Cell Line (PMID 26865462)
- [the compound co-treated with methylmercuric chloride co-treated with Cadmium Chloride co-treated with nickel chloride co-treated with lead acetate co-treated with Copper Sulfate co-treated with manganese chloride] results in increased cell death, in Liver, Cell Line (PMID 26865462)
- [the compound co-treated with methylmercuric chloride co-treated with Cadmium Chloride co-treated with nickel chloride co-treated with lead acetate co-treated with Copper Sulfate] results in increased cell death, in Liver, Cell Line (PMID 26865462)
- [the compound co-treated with methylmercuric chloride co-treated with Cadmium Chloride co-treated with nickel chloride co-treated with lead acetate co-treated with manganese chloride] results in increased cell death, in Liver, Cell Line (PMID 26865462)
- [the compound co-treated with methylmercuric chloride co-treated with Cadmium Chloride co-treated with nickel chloride co-treated with lead acetate co-treated with Zinc Sulfate co-treated with Copper Sulfate co-treated with manganese chloride] results in increased cell death, in Liver, Cell Line (PMID 26865462)
- [the compound co-treated with methylmercuric chloride co-treated with Cadmium Chloride co-treated with nickel chloride co-treated with lead acetate co-treated with Zinc Sulfate co-treated with Copper Sulfate] results in increased cell death, in Liver, Cell Line (PMID 26865462)
- [the compound co-treated with methylmercuric chloride co-treated with Cadmium Chloride co-treated with nickel chloride co-treated with lead acetate co-treated with Zinc Sulfate co-treated with manganese chloride] results in increased cell death, in Liver, Cell Line (PMID 26865462)
- [the compound co-treated with methylmercuric chloride co-treated with Cadmium Chloride co-treated with nickel chloride co-treated with lead acetate co-treated with Zinc Sulfate] results in increased cell death, in Liver, Cell Line (PMID 26865462)
- [the compound co-treated with methylmercuric chloride co-treated with Cadmium Chloride co-treated with nickel chloride co-treated with lead acetate] results in increased cell death, in Liver, Cell Line (PMID 26865462)
- [the compound co-treated with methylmercuric chloride co-treated with Cadmium Chloride co-treated with nickel chloride co-treated with Zinc Sulfate co-treated with Copper Sulfate co-treated with manganese chloride] results in increased cell death, in Liver, Cell Line (PMID 26865462)
- [the compound co-treated with methylmercuric chloride co-treated with nickel chloride co-treated with lead acetate co-treated with Zinc Sulfate co-treated with Copper Sulfate co-treated with manganese chloride] results in increased cell death, in Liver, Cell Line (PMID 26865462)
- the compound results in increased cell death, in Liver, Cell Line (PMID 26865462)
- Deoxyglucose inhibits the reaction [the compound results in increased cell migration], in A549 Cells (PMID 36473502)
- the compound results in increased cell migration, in A549 Cells (PMID 36473502)
- Lovastatin inhibits the reaction [the compound results in decreased cell population proliferation], in Skin, Fibroblasts, Cell Line (PMID 23718831)
- Lovastatin inhibits the reaction [the compound results in decreased cell population proliferation], in HEK293 Cells (PMID 23718831)
- Lovastatin inhibits the reaction [[the compound results in decreased cell population proliferation] which results in increased abundance of Cholesterol], in HEK293 Cells (PMID 23718831)
- Lovastatin inhibits the reaction [[the compound results in decreased cell population proliferation] which results in increased abundance of Cholesterol], in Skin, Fibroblasts, Cell Line (PMID 23718831)
- the compound results in decreased cell population proliferation, in HEK293 Cells (PMID 23718831)
- the compound results in decreased cell population proliferation, in Skin, Fibroblasts, Cell Line (PMID 23718831)
- the compound results in decreased cell population proliferation, in Embryo, Mammalian, Kidney, Cell Line (PMID 24962574)
- [the compound results in decreased cell population proliferation] which results in increased abundance of Cholesterol, in HEK293 Cells (PMID 23718831)
- [the compound results in decreased cell population proliferation] which results in increased abundance of Cholesterol, in Skin, Fibroblasts, Cell Line (PMID 23718831)
- the compound results in decreased cell redox homeostasis, in Erythrocytes (PMID 29665407)
- [the compound results in decreased cell redox homeostasis] which results in decreased abundance of Antioxidants, in Erythrocytes (PMID 29665407)
- protocatechualdehyde inhibits the reaction [the compound results in decreased cell redox homeostasis], in Erythrocytes (PMID 29665407)
- protocatechualdehyde inhibits the reaction [[the compound results in decreased cell redox homeostasis] which results in decreased abundance of Antioxidants], in Erythrocytes (PMID 29665407)
- the compound results in decreased electron transport chain, in Erythrocytes, Cell Membrane (PMID 29665407)
- protocatechualdehyde inhibits the reaction [the compound results in decreased electron transport chain], in Erythrocytes, Cell Membrane (PMID 29665407)
- [the compound results in increased glutathione transferase activity] which results in increased glutathione derivative biosynthetic process, in Erythrocytes (PMID 29665407)
- protocatechualdehyde inhibits the reaction [[the compound results in increased glutathione transferase activity] which results in increased glutathione derivative biosynthetic process], in Erythrocytes (PMID 29665407)
- the compound results in increased glutathione metabolic process, in Erythrocytes (PMID 29665407)
- [the compound results in increased glutathione metabolic process] which results in decreased abundance of Glutathione, in Erythrocytes (PMID 29665407)
- [the compound results in increased glutathione metabolic process] which results in increased abundance of Glutathione Disulfide, in Erythrocytes (PMID 29665407)
- protocatechualdehyde inhibits the reaction [the compound results in increased glutathione metabolic process], in Erythrocytes (PMID 29665407)
- protocatechualdehyde inhibits the reaction [[the compound results in increased glutathione metabolic process] which results in decreased abundance of Glutathione], in Erythrocytes (PMID 29665407)
- protocatechualdehyde inhibits the reaction [[the compound results in increased glutathione metabolic process] which results in increased abundance of Glutathione Disulfide], in Erythrocytes (PMID 29665407)
- the compound results in increased glutathione transferase activity, in Erythrocytes (PMID 29665407)
- protocatechualdehyde inhibits the reaction [the compound results in increased glutathione transferase activity], in Erythrocytes (PMID 29665407)
- the compound results in increased heme oxidation, in Erythrocytes (PMID 29665407)
- protocatechualdehyde inhibits the reaction [the compound results in increased heme oxidation], in Erythrocytes (PMID 29665407)
- the compound results in increased lactate dehydrogenase activity, in Erythrocytes (PMID 29665407)
- [the compound results in increased lactate dehydrogenase activity] which results in increased lactate metabolic process, in Erythrocytes (PMID 29665407)
- protocatechualdehyde inhibits the reaction [the compound results in increased lactate dehydrogenase activity], in Erythrocytes (PMID 29665407)
- protocatechualdehyde inhibits the reaction [[the compound results in increased lactate dehydrogenase activity] which results in increased lactate metabolic process], in Erythrocytes (PMID 29665407)
- the compound results in increased lipid oxidation, in Erythrocytes (PMID 29665407)
- [the compound results in increased lipid oxidation] which results in increased abundance of Malondialdehyde, in Erythrocytes (PMID 29665407)
- protocatechualdehyde inhibits the reaction [the compound results in increased lipid oxidation], in Erythrocytes (PMID 29665407)
- protocatechualdehyde inhibits the reaction [[the compound results in increased lipid oxidation] which results in increased abundance of Malondialdehyde], in Erythrocytes (PMID 29665407)
- the compound results in increased negative regulation of cell growth, in Alveolar Epithelial Cells (PMID 36931533)
- the compound results in increased negative regulation of glutathione peroxidase activity, in Erythrocytes (PMID 29665407)
- protocatechualdehyde inhibits the reaction [the compound results in increased negative regulation of glutathione peroxidase activity], in Erythrocytes (PMID 29665407)
- the compound results in increased negative regulation of membrane permeability, in HaCaT Cells (PMID 37146930)
- the compound results in increased negative regulation of P-type sodium:potassium-exchanging transporter activity, in Erythrocytes (PMID 29665407)
- protocatechualdehyde inhibits the reaction [the compound results in increased negative regulation of P-type sodium:potassium-exchanging transporter activity], in Erythrocytes (PMID 29665407)
- the compound results in decreased oxidative phosphorylation, in A549 Cells (PMID 36473502)
- Acetylcysteine inhibits the reaction [the compound results in increased positive regulation of apoptotic process], in HaCaT Cells (PMID 37146930)
- ATF4 protein promotes the reaction [the compound results in increased positive regulation of apoptotic process], in A549 Cells (PMID 32569804)
- the compound results in increased positive regulation of apoptotic process, in A549 Cells (PMID 32569804)
- the compound results in increased positive regulation of apoptotic process, in HaCaT Cells (PMID 37146930)
- the compound results in increased positive regulation of dendritic cell chemotaxis, in Skin (PMID 24768652)
- 3-methyladenine inhibits the reaction [the compound results in increased positive regulation of glycolytic process], in A549 Cells (PMID 32569804)
- 4-phenylbutyric acid inhibits the reaction [the compound results in increased positive regulation of glycolytic process], in A549 Cells (PMID 32569804)
- ATF4 protein promotes the reaction [the compound results in increased positive regulation of glycolytic process], in A549 Cells (PMID 32569804)
- ATF4 protein promotes the reaction [[the compound results in increased positive regulation of glycolytic process] which results in decreased abundance of Glucose], in A549 Cells (PMID 32569804)
- ATF4 protein promotes the reaction [[the compound results in increased positive regulation of glycolytic process] which results in increased abundance of Lactic Acid], in A549 Cells (PMID 32569804)
- the compound results in increased positive regulation of glycolytic process, in A549 Cells (PMID 32569804)
- [the compound results in increased positive regulation of glycolytic process] which results in decreased abundance of Glucose, in A549 Cells (PMID 32569804)
- [the compound results in increased positive regulation of glycolytic process] which results in increased abundance of Adenosine Triphosphate, in A549 Cells (PMID 32569804)
- [the compound results in increased positive regulation of glycolytic process] which results in increased abundance of Lactic Acid, in A549 Cells (PMID 32569804)
- 3-deazaneplanocin inhibits the reaction [the compound results in increased positive regulation of histone H3-K9 dimethylation], in Lung, Epithelial Cells, Cell Line (PMID 29391238)
- BIX 01294 inhibits the reaction [the compound results in increased positive regulation of histone H3-K9 dimethylation], in Lung, Epithelial Cells, Cell Line (PMID 29391238)
- the compound results in increased positive regulation of histone H3-K9 dimethylation, in Lung, Epithelial Cells, Cell Line (PMID 29391238)
- 3-deazaneplanocin inhibits the reaction [the compound results in increased positive regulation of histone H3-K9 trimethylation], in Lung, Epithelial Cells, Cell Line (PMID 29391238)
- BIX 01294 inhibits the reaction [the compound results in increased positive regulation of histone H3-K9 trimethylation], in Lung, Epithelial Cells, Cell Line (PMID 29391238)
- the compound results in increased positive regulation of histone H3-K9 trimethylation, in Lung, Epithelial Cells, Cell Line (PMID 29391238)
- Acetylcysteine inhibits the reaction [the compound results in increased positive regulation of membrane permeability], in HaCaT Cells (PMID 37146930)
- AKT activator SC79 inhibits the reaction [the compound results in increased positive regulation of membrane permeability], in HaCaT Cells (PMID 37146930)
- benzyloxycarbonylvalyl-alanyl-aspartyl fluoromethyl ketone inhibits the reaction [the compound results in increased positive regulation of membrane permeability], in HaCaT Cells (PMID 37146930)
- the compound results in increased positive regulation of membrane permeability, in HaCaT Cells (PMID 37146930)
- [the compound results in increased positive regulation of reactive oxygen species biosynthetic process] which results in increased positive regulation of membrane permeability, in HaCaT Cells (PMID 37146930)
- Acetylcysteine inhibits the reaction [the compound results in increased positive regulation of reactive oxygen species biosynthetic process], in HaCaT Cells (PMID 37146930)
- the compound results in increased positive regulation of reactive oxygen species biosynthetic process, in Erythrocytes (PMID 29665407)
- the compound results in increased positive regulation of reactive oxygen species biosynthetic process, in HaCaT Cells (PMID 37146930)
- [the compound results in increased positive regulation of reactive oxygen species biosynthetic process] which results in increased abundance of Hydrogen Peroxide, in Erythrocytes (PMID 29665407)
- [the compound results in increased positive regulation of reactive oxygen species biosynthetic process] which results in increased abundance of Superoxides, in Erythrocytes (PMID 29665407)
- protocatechualdehyde inhibits the reaction [the compound results in increased positive regulation of reactive oxygen species biosynthetic process], in Erythrocytes (PMID 29665407)
- protocatechualdehyde inhibits the reaction [[the compound results in increased positive regulation of reactive oxygen species biosynthetic process] which results in increased abundance of Hydrogen Peroxide], in Erythrocytes (PMID 29665407)
- protocatechualdehyde inhibits the reaction [[the compound results in increased positive regulation of reactive oxygen species biosynthetic process] which results in increased abundance of Superoxides], in Erythrocytes (PMID 29665407)
- the compound results in increased positive regulation of stem cell differentiation, in Lung, Epithelial Cells, Neoplastic Stem Cells, Spheroids, Cellular (PMID 29391238)
- 3-methyladenine inhibits the reaction [the compound results in increased protein lipidation involved in autophagosome assembly], in A549 Cells (PMID 32569804)
- 4-phenylbutyric acid inhibits the reaction [the compound results in increased protein lipidation involved in autophagosome assembly], in A549 Cells (PMID 32569804)
- the compound results in increased protein lipidation involved in autophagosome assembly, in A549 Cells (PMID 32569804)
- the compound results in increased protein oxidation, in Erythrocytes (PMID 29665407)
- protocatechualdehyde inhibits the reaction [the compound results in increased protein oxidation], in Erythrocytes (PMID 29665407)
- the compound results in increased reactive nitrogen species metabolic process, in Erythrocytes (PMID 29665407)
- [the compound results in increased reactive nitrogen species metabolic process] which results in increased abundance of Nitric Oxide, in Erythrocytes (PMID 29665407)
- [the compound results in increased reactive nitrogen species metabolic process] which results in increased abundance of Peroxynitrous Acid, in Erythrocytes (PMID 29665407)
- protocatechualdehyde inhibits the reaction [the compound results in increased reactive nitrogen species metabolic process], in Erythrocytes (PMID 29665407)
- protocatechualdehyde inhibits the reaction [[the compound results in increased reactive nitrogen species metabolic process] which results in increased abundance of Nitric Oxide], in Erythrocytes (PMID 29665407)
- protocatechualdehyde inhibits the reaction [[the compound results in increased reactive nitrogen species metabolic process] which results in increased abundance of Peroxynitrous Acid], in Erythrocytes (PMID 29665407)

Compound: Potassium Dichromate (MeSH D011192)
